copper (II) chloride (cpd30657) in ModelSEED biochemistry

Synonyms: Copper chloride

Formed in:
- copper (II) chloride [inside] <=> copper (II) chloride [outside] (rxn39115)